Organism: Homo sapiens

## Subunits
Mediator of RNA polymerase II transcription subunit 1 (MED1, UniProt Q15648). Component of the Mediator complex, a coactivator involved in the regulated transcription of nearly all RNA polymerase II-dependent genes. Mediator functions as a bridge to convey information from gene-specific regulatory proteins to the basal RNA polymerase II transcription machinery. Mediator is recruited to promoters by direct interactions with regulatory proteins and serves as a scaffold for the assembly of a functional preinitiation complex with RNA polymerase II and the general transcription factors.
Mediator of RNA polymerase II transcription subunit 12 (MED12, UniProt Q93074). Component of the Mediator complex, a coactivator involved in the regulated transcription of nearly all RNA polymerase II-dependent genes. Mediator functions as a bridge to convey information from gene-specific regulatory proteins to the basal RNA polymerase II transcription machinery. Mediator is recruited to promoters by direct interactions with regulatory proteins and serves as a scaffold for the assembly of a functional preinitiation complex with RNA polymerase II and the general transcription factors. This subunit may specifically regulate transcription of targets of the Wnt signaling pathway and SHH signaling pathway.
Mediator of RNA polymerase II transcription subunit 13 (MED13, UniProt Q9UHV7). Component of the Mediator complex, a coactivator involved in the regulated transcription of nearly all RNA polymerase II-dependent genes. Mediator functions as a bridge to convey information from gene-specific regulatory proteins to the basal RNA polymerase II transcription machinery. Mediator is recruited to promoters by direct interactions with regulatory proteins and serves as a scaffold for the assembly of a functional preinitiation complex with RNA polymerase II and the general transcription factors.
Mediator of RNA polymerase II transcription subunit 14 (MED14, UniProt O60244). Component of the Mediator complex, a coactivator involved in the regulated transcription of nearly all RNA polymerase II-dependent genes. Mediator functions as a bridge to convey information from gene-specific regulatory proteins to the basal RNA polymerase II transcription machinery. Mediator is recruited to promoters by direct interactions with regulatory proteins and serves as a scaffold for the assembly of a functional preinitiation complex with RNA polymerase II and the general transcription factors.
Mediator of RNA polymerase II transcription subunit 16 (MED16, UniProt Q9Y2X0). Component of the Mediator complex, a coactivator involved in the regulated transcription of nearly all RNA polymerase II-dependent genes. Mediator functions as a bridge to convey information from gene-specific regulatory proteins to the basal RNA polymerase II transcription machinery. Mediator is recruited to promoters by direct interactions with regulatory proteins and serves as a scaffold for the assembly of a functional preinitiation complex with RNA polymerase II and the general transcription factors.
Mediator of RNA polymerase II transcription subunit 17 (MED17, UniProt Q9NVC6). Component of the Mediator complex, a coactivator involved in the regulated transcription of nearly all RNA polymerase II-dependent genes. Mediator functions as a bridge to convey information from gene-specific regulatory proteins to the basal RNA polymerase II transcription machinery. Mediator is recruited to promoters by direct interactions with regulatory proteins and serves as a scaffold for the assembly of a functional preinitiation complex with RNA polymerase II and the general transcription factors.
Mediator of RNA polymerase II transcription subunit 23 (MED23, UniProt Q9ULK4). Required for transcriptional activation subsequent to the assembly of the preinitiation complex (By similarity). Component of the Mediator complex, a coactivator involved in the regulated transcription of nearly all RNA polymerase II-dependent genes. Mediator functions as a bridge to convey information from gene-specific regulatory proteins to the basal RNA polymerase II transcription machinery. Mediator is recruited to promoters by direct interactions with regulatory proteins and serves as a scaffold for the assembly of a functional preinitiation complex with RNA polymerase II and the general transcription factors. Required for transcriptional activation by adenovirus E1A protein. Required for ELK1-dependent transcriptional activation in response to activated Ras signaling.
Mediator of RNA polymerase II transcription subunit 24 (MED24, UniProt O75448). Component of the Mediator complex, a coactivator involved in the regulated transcription of nearly all RNA polymerase II-dependent genes. Mediator functions as a bridge to convey information from gene-specific regulatory proteins to the basal RNA polymerase II transcription machinery. Mediator is recruited to promoters by direct interactions with regulatory proteins and serves as a scaffold for the assembly of a functional preinitiation complex with RNA polymerase II and the general transcription factors.
Mediator of RNA polymerase II transcription subunit 26 (MED26, UniProt O95402). Component of the Mediator complex, a coactivator involved in the regulated transcription of nearly all RNA polymerase II-dependent genes. Mediator functions as a bridge to convey information from gene-specific regulatory proteins to the basal RNA polymerase II transcription machinery. Mediator is recruited to promoters by direct interactions with regulatory proteins and serves as a scaffold for the assembly of a functional preinitiation complex with RNA polymerase II and the general transcription factors.
Mediator of RNA polymerase II transcription subunit 4 (MED4, UniProt Q9NPJ6). Component of the Mediator complex, a coactivator involved in the regulated transcription of nearly all RNA polymerase II-dependent genes. Mediator functions as a bridge to convey information from gene-specific regulatory proteins to the basal RNA polymerase II transcription machinery. Mediator is recruited to promoters by direct interactions with regulatory proteins and serves as a scaffold for the assembly of a functional preinitiation complex with RNA polymerase II and the general transcription factors.
Mediator of RNA polymerase II transcription subunit 6 (MED6, UniProt O75586). Component of the Mediator complex, a coactivator involved in the regulated transcription of nearly all RNA polymerase II-dependent genes. Mediator functions as a bridge to convey information from gene-specific regulatory proteins to the basal RNA polymerase II transcription machinery. Mediator is recruited to promoters by direct interactions with regulatory proteins and serves as a scaffold for the assembly of a functional preinitiation complex with RNA polymerase II and the general transcription factors.
Mediator of RNA polymerase II transcription subunit 7 (MED7, UniProt O43513). Component of the Mediator complex, a coactivator involved in the regulated transcription of nearly all RNA polymerase II-dependent genes. Mediator functions as a bridge to convey information from gene-specific regulatory proteins to the basal RNA polymerase II transcription machinery. Mediator is recruited to promoters by direct interactions with regulatory proteins and serves as a scaffold for the assembly of a functional preinitiation complex with RNA polymerase II and the general transcription factors.
Retinoic acid receptor RXR-beta (RXRB, UniProt P28702). Nuclear hormone receptor. Involved in the retinoic acid response pathway. Binds 9-cis retinoic acid (9C-RA)
Vitamin D3 receptor (VDR, UniProt P11473). Nuclear hormone receptor. Transcription factor that mediates the action of vitamin D3 by controlling the expression of hormone sensitive genes. Regulates transcription of hormone sensitive genes via its association with the WINAC complex, a chromatin-remodeling complex. Recruited to promoters via its interaction with the WINAC complex subunit BAZ1B/WSTF, which mediates the interaction with acetylated histones, an essential step for VDR-promoter association. Plays a central role in calcium homeostasis

Enzyme or complex: DRIP complex